Automatic matches of the figure's words to Homo sapiens gene names (unchecked): CEBPB, CITED4, MTOR

Caption: Metabolic mechanisms of exercise-induced cardiac growth. A, During exercise, changes in cardiac workload, circulating substrates, and hormones influence cardiac metabolism. The catabolic pathways invoked and the degree by which cardiac metabolism changes are dependent on the type and duration of exercise. B, Metabolic mechanisms that integrate to promote cardiac growth: exercise may diminish the activity phosphofructokinase (PFK), which leads to diminished glucose catabolism (ie, decreased glycolysis and glucose oxidation). In the exercise-adapted, resting state, glucose catabolism appears elevated above the untrained state. Such periodicity in glucose metabolism seems to regulate the exercise gene program, that is, by decreasing Cebpb expression and augmenting levels of Cited4. In addition, the metabolic periodicity caused by exercise may influence mitochondrial dynamics and help maintain healthy pools of mitochondria. The PFK step of glycolysis is important for coordinating the activity of ancillary biosynthetic pathways, which not only provide material causes for cardiac growth but may also influence the epigenetic landscape. Changes in the intracellular abundance of metabolites such as AMP and glucose-6-phosphate (G6P) may directly activate key kinases involved in cardiac adaptation. Also, circulating metabolites [eg, palmitoleate (C16:1n7)] may activate signaling pathways that promote cardiac growth. 3PG indicates 3-phosphoglycerate; F-1,6-BP, fructose-1,6-bisphosphate; F6P, fructose-6-phosphate; FFA, free fatty acids; GAP, glyceraldehyde-3-phosphate; GLP, glycero(phospho)lipid synthesis pathway; HBP, hexosamine biosynthetic pathway; and SBP, serine biosynthesis pathway. Illustration credit: Ben Smith.
Paper: Metabolic Coordination of Physiological and Pathological Cardiac Remodeling. Andrew A. Gibb, et al. Circ Res. 2018 Jun 22;123(1):107-128. PMC6023588, F4
Pathway figure: Metabolic mechanisms of exercise-induced cardiac growth
